Nfatc4 (MGI:MGI:1920431)
GO-CAM causal activity model. Organism: Mus musculus.

Annotated activities:
- Nfatc4 has DNA-binding transcription factor activity [PMID 12796475]
- Nfatc4 has DNA-binding transcription factor activity, RNA polymerase II-specific; input Tnf; occurs in fibroblast [PMID 17242187]
- Nfatc4 has RNA polymerase II cis-regulatory region sequence-specific DNA binding; input Tnf; occurs in fibroblast [PMID 17242187]
- Nfatc4 has RNA polymerase II cis-regulatory region sequence-specific DNA binding [PMID 12796475]
- Nfatc4 acts causally upstream of or within branching involved in blood vessel morphogenesis (occurs in extraembryonic vascular system) [PMID 11439183]
- Nfatc4 acts causally upstream of or within calcineurin-NFAT signaling cascade (occurs in dorsal root ganglion) [PMID 19179536]
- Nfatc4 acts causally upstream of or within positive regulation of apoptotic signaling pathway [PMID 20530871]
- Nfatc4 acts causally upstream of or within negative regulation of synapse maturation [PMID 23407945]
- Nfatc4 acts causally upstream of or within positive regulation of transcription by RNA polymerase II (input Ptgs2) [PMID 16803872]
- Nfatc4 acts causally upstream of or within negative regulation of dendrite morphogenesis [PMID 23407945]
- Nfatc4 acts causally upstream of or within positive regulation of transcription by RNA polymerase II [PMID 16803872]
- Nfatc4 acts causally upstream of or within muscle cell development (occurs in cardiovascular system; results in development of vascular associated smooth muscle cell) [PMID 11439183]
- Nfatc4 acts causally upstream of or within heart development [PMID 12750314]
- Nfatc4 acts causally upstream of or within cellular respiration [PMID 12750314]
- Nfatc4 acts causally upstream of or within positive regulation of tumor necrosis factor production [PMID 17242187]
- Nfatc4 acts causally upstream of or within negative regulation of chromatin binding [PMID 23407945]
- Nfatc4 acts causally upstream of or within positive regulation of transcription by RNA polymerase II (input Egr2) [PMID 19179536]
- Nfatc4 acts causally upstream of or within intrinsic apoptotic signaling pathway in response to DNA damage (occurs in fibroblast) [PMID 17242187]
- Nfatc4 acts causally upstream of or within smooth muscle cell differentiation (occurs in extraembryonic vascular system; results in acquisition of features of vascular associated smooth muscle cell) [PMID 11439183]
- Nfatc4 acts causally upstream of or within cellular response to lithium ion (occurs in brain; occurs in CNS neuron (sensu Vertebrata)) [PMID 20530871]
- Nfatc4 acts causally upstream of or within smooth muscle cell differentiation (occurs in cardiovascular system; results in acquisition of features of vascular associated smooth muscle cell) [PMID 11439183]
- Nfatc4 acts causally upstream of or within positive regulation of transcription by RNA polymerase II (input Fasl) [PMID 18354019]
- Nfatc4 acts causally upstream of or within positive regulation of transcription by RNA polymerase II (input Mpz) [PMID 19179536]
- Nfatc4 acts causally upstream of or within branching involved in blood vessel morphogenesis (occurs in cardiovascular system) [PMID 11439183]
- Nfatc4 acts causally upstream of or within muscle cell development (occurs in extraembryonic vascular system; results in development of vascular associated smooth muscle cell) [PMID 11439183]
- Nfatc4 acts causally upstream of or within heart development (results in development of heart) [PMID 17229811]
- Nfatc4 acts causally upstream of or within regulation of DNA-templated transcription [PMID 12796475]
- Nfatc4 acts causally upstream of or within positive regulation of apoptotic process (occurs in cochlear nucleus) [PMID 18354019]
- Nfatc4 acts causally upstream of or within positive regulation of transcription by RNA polymerase II (input Tnf) [PMID 17242187]
- Nfatc4 acts causally upstream of or within cellular response to UV (occurs in fibroblast) [PMID 17242187]
- Nfatc4 has protein binding; input Lpin1 [PMID 20385772]
- Nfatc4 has transcription factor binding; input Sox10 [PMID 19179536]
Other statements:
- Nfatc4 (located in cytosol (part of CNS neuron (sensu Vertebrata); part of cochlear nucleus)) [PMID 18354019]
- Nfatc4 (located in cytosol (part of fibroblast)) [PMID 17242187]
- Nfatc4 (located in cytosol) [PMID 16803872]
- Nfatc4 (located in nucleus (part of CNS neuron (sensu Vertebrata); part of cochlear nucleus)) [PMID 18354019]
- Nfatc4 (located in nucleus (part of fibroblast)) [PMID 17242187]
- Nfatc4 (located in nucleus (part of head somite)) [PMID 11439183]
- Nfatc4 (located in nucleus (part of neural tube)) [PMID 11439183]
- Nfatc4 (located in nucleus (part of trunk somite)) [PMID 11439183]
- Nfatc4 (located in nucleus) [PMID 16803872]
- Nfatc4 (part of transcription regulator complex (located in CNS neuron (sensu Vertebrata) (part of brain))) [PMID 20385772]